Organism: Mus musculus
Source: TRRUST v2
Content: regulatory links found by sentence-based text mining and checked by hand

Targets, direction not stated (1):
- Epb42 (erythrocyte membrane protein band 4.2): PMID 19799863

Transcription factor: Cbfa2t3 (CBFA2/RUNX1 translocation partner 3)
